A human gene variant entry

## Variations
  mutations; OmimVar: 601033

## Networks
  Integrin signaling (nt06548)

## Diseases
  Nephrotic syndrome (H01657)
  Bent bone dysplasia syndrome (H02629)

This variant is LAMA5 mutation.
KEGG variant 3911v1, Homo sapiens
Type: Loss of function
Gene: LAMA5  laminin subunit alpha-5 precursor

## References
  Taniguchi Y et al. Clear Evidence of LAMA5 Gene Biallelic Truncating Variants Causing Infantile Nephrotic Syndrome. Kidney360 2:1968-1978 (2021) doi:10.34067/KID.0004952021
  Barad M et al. Biallelic mutations in LAMA5 disrupts a skeletal noncanonical focal adhesion pathway and produces a distinct bent bone dysplasia. EBioMedicine 62:103075 (2020) doi:10.1016/j.ebiom.2020.103075
